MNXR114553: reaction in the MetaNetX namespace

Reaction: cetoniacytone A (MNXM153377) = Cetoniacytone B (MNXM167407)
Not balanced or not checked.

The same reaction in each source database:
- KEGG R11255: Cetoniacytone B <=> Cetoniacytone A
